Equation: 1H-imidazole + acetyl-CoA = N-acetylimidazole + CoA
Participants:
- 1H-imidazole: CHEBI:16069; formula C3H4N2, charge 0; SMILES c1c[nH]cn1
- acetyl-CoA [acetyl-CoA(4−)]: CHEBI:57288; formula C23H34N7O17P3S, charge -4; SMILES CC(=O)SCCNC(=O)CCNC(=O)[C@H](O)C(C)(C)COP(=O)([O-])OP(=O)([O-])OC[C@H]1O[C@@H](n2cnc3c(N)ncnc32)[C@H](O)[C@@H]1OP(=O)([O-])[O-]
- N-acetylimidazole: CHEBI:16984; formula C5H6N2O, charge 0; SMILES CC(=O)n1ccnc1
- CoA [coenzyme A(4−)]: CHEBI:57287; formula C21H32N7O16P3S, charge -4; SMILES CC(C)(COP(=O)([O-])OP(=O)([O-])OC[C@H]1O[C@@H](n2cnc3c(N)ncnc32)[C@H](O)[C@@H]1OP(=O)([O-])[O-])[C@@H](O)C(=O)NCCC(=O)NCCS
Reaction SMILES (left to right): C1=CNC=N1.CC(=O)SCCNC(=O)CCNC(=O)[C@H](O)C(C)(C)COP(=O)([O-])OP(=O)([O-])OC[C@H]1O[C@@H](N2C=NC3=C2N=CN=C3N)[C@H](O)[C@@H]1OP(=O)([O-])[O-]>>CC(=O)N1C=CN=C1.CC(C)(COP(=O)([O-])OP(=O)([O-])OC[C@H]1O[C@@H](N2C=NC3=C2N=CN=C3N)[C@H](O)[C@@H]1OP(=O)([O-])[O-])[C@@H](O)C(=O)NCCC(=O)NCCS
Status: approved, chemically balanced.

Literature: PMID:14409246

Enzyme classification: EC 2.3.1.2, imidazole N-acetyltransferase
Gene Ontology function: GO:0047716 imidazole N-acetyltransferase activity
Cross-references: MetaCyc IMIDAZOLE-N-ACETYLTRANSFERASE-RXN; KEGG R03621
Rhea entry RHEA:15813.
